Dilute iodine tincture (JP18)
KEGG drug D04470

[Properties]
  Component: Iodine, Potassium iodine, (70 percent Alcohol | Isopropanol | Methylated alcohol)

[Efficacy]
  Disinfectant (topical)

[Classification]
  Anatomical Therapeutic Chemical (ATC) classification > D DERMATOLOGICALS > D08 ANTISEPTICS AND DISINFECTANTS > D08A ANTISEPTICS AND DISINFECTANTS > D08AG Iodine products > D08AG03 Iodine
  Therapeutic category of drugs in Japan > 2  Agents affecting individual organs > 26  Epidermides > 261  Antimicrobial agents > 2612  Iodates
  Classification of Japanese OTC drugs > Agents for integumentary system > 54 Disinfectants (incl. special bandages)
  Drugs listed in the Japanese Pharmacopoeia > Chemicals

[Comment]
  Therapeutic category: 2612
  ATC code: D08AG03
  Chemical structure group: DG00425
  Product (DG00425): D00108<JP> D04470<JP> D04723<JP>

[Cross-references]
  PubChem: 47206326
